A drug group

Class
  Blood modifier agent
  DG01950  Antithrombotic agent
  DG01712  Antiplatelet agent
  DG01808  Thienopyridine
  DG01809  P2Y12 receptor antagonist
  DG01808  Thienopyridine
  Metabolizing enzyme substrate
  DG01892  CYP1A2 substrate
  DG02919  CYP2B6 substrate
  DG01639  CYP2C19 substrate
  DG01633  CYP3A/CYP3A4 substrate
  DG02913  CYP3A4 substrate
  Metabolizing enzyme inhibitor
  DG01641  CYP2C8 inhibitor

This drug group is Clopidogrel.
KEGG drug group DG00155

Members
  D07729  Clopidogrel (USP/INN)
  D00769  Clopidogrel bisulfate (USP); Clopidogrel sulfate (JP19); Clopidogrel sulfate tablets (JP19)  <JP/US>
  D10823  Clopidogrel hydrochloride
  D10824  Clopidogrel besilate

Comment
  ATC code: B01AC04
